Regulon: NagR regulon
Organism: Bacillus cereus ATCC 14579
Source: RegPrecise 3
Regulator type: Transcription factor
Regulation mode: repressor
Size: 3 genes in 1 operons
Method: comparative genomics reconstruction; positions are relative to the first gene's start codon
Biological process: N-acetylglucosamine utilization
Effector: N-acetylglucosamine-6-phosphate
Regulator family: GntR/Others
Regulator locus tag: BC4053
Regulog: NagR - Bacillales

Regulated operons:
- nagA-nagB-nagR. Site: TAGAATGTATAGACAACTAC at -99 (score 6.4). Genes: nagA (BC4055): N-acetylglucosamine-6-phosphate deacetylase (EC 3.5.1.25); nagB (BC4054): Glucosamine-6-phosphate deaminase (EC 3.5.99.6); nagR (BC4053): Transcriptional regulator of N-acetylglucosamine utilization, GntR.
